A biochemical reaction

## Equation
ATP + Glutathione + Aminopropylcadaverine <=> ADP + Orthophosphate + Glutathionylaminopropylcadaverine

## Compounds
- ATP (C00002, C10H16N5O13P3)
- ADP (C00008, C10H15N5O10P2)
- Orthophosphate (C00009, H3PO4)
- Glutathione (C00051, C10H17N3O6S)
- Aminopropylcadaverine (C16565, C8H21N3)
- Glutathionylaminopropylcadaverine (C16566, C18H36N6O5S)

## Substrate-product pairs
- ATP / ADP (RC00002)
- Glutathione / Glutathionylaminopropylcadaverine (RC00090)
- Aminopropylcadaverine / Glutathionylaminopropylcadaverine (RC00096)

## Pathways
- Glutathione metabolism (map00480)

This reaction is glutathione:aminopropylcadaverine ligase (ADP-forming).
KEGG reaction R08354

## Enzymes
- trypanothione synthase (EC 6.3.1.9)

## Orthologs
- trypanothione synthetase/amidase (TRYS, K01833)
